EC 3.4.21.45: complement factor I

Reaction catalysed:
- Inactivates complement subcomponents C3b, iC3b and C4b by proteolytic cleavage
Other names: C3b/C4b inactivator; C3b inactivator; complement component C3b inactivator
Comments:
- Cleavage of complement subcomponent C3b requires its binding to cofactor H or complement receptor CR1; cleavage of iC3b requires complement receptor CR1; cleavage of C4b requires C4b-binding protein.
- Belongs to peptidase family S1.
Class: Hydrolases (EC 3.-.-.-) > Acting on peptide bonds (peptidases) (EC 3.4.-.-) > Serine endopeptidases (EC 3.4.21.-)

Swiss-Prot proteins (4 in 4 organisms):
- Homo sapiens (Human): CFI (P05156)
- Mus musculus (Mouse): Cfi (Q61129)
- Pongo abelii (Sumatran orangutan) (Pongo pygmaeus abelii): CFI (Q5R5A4)
- Rattus norvegicus (Rat): Cfi (Q9WUW3)
